Ube2q2 (MGI:MGI:2388672)
Organism: Mus musculus
Type: Gene Ontology causal activity model

Annotated activities:
- Ube2q2 has ubiquitin conjugating enzyme activity [PMID 16760379]